MNXR108349: L-threo-3-methylaspartate ammonia-lyase

Reaction: mesaconate + NH4(+) = (2S,3S)-3-methyl-L-aspartate
Mass and charge balanced.
Compounds:
- mesaconate (MNXM1371057; chebi:36986), C5H4O4, charge -2, SMILES C/C(=C\C(=O)[O-])C(=O)[O-]
- NH4(+) (MNXM729302; chebi:28938), H4N, charge 1, SMILES [H][N+]([H])([H])[H]
- (2S,3S)-3-methyl-L-aspartate (MNXM1444; chebi:58724), C5H8NO4, charge -1, SMILES C[C@H](C(=O)[O-])[C@H]([NH3+])C(=O)[O-]
EC numbers: 4.3.1.2 (methylaspartate ammonia-lyase)

The same reaction in each source database:
- KEGG R03696 (L-threo-3-methylaspartate ammonia-lyase): L-threo-3-Methylaspartate <=> Mesaconate + Ammonia
- MetaCyc METHYLASPARTATE-AMMONIA-LYASE-RXN: (2S, 3S)-3-methylaspartate <=> ammonium + mesaconate
- Rhea 12829: (2S,3S)-3-methyl-L-aspartate = mesaconate + NH4(+)
- ModelSEED rxn02625 (L-threo-3-Methylaspartate ammonia-lyase; 3-methylaspartase; L-threo-3-methylaspartate ammonia-lyase; L-threo-3-methylaspartate ammonia-lyase (mesaconate-forming); R03696; beta-methylaspartase; methylaspartate ammonia-lyase): L-threo-3-Methylaspartate = NH3 + Mesaconate
- ModelSEED rxn44789: L-threo-3-Methylaspartate = Mesaconate + NH4+
- VMH 3MASPL: h + L-threo-3-Methylaspartate => Ammonium + Mesaconate
